Chrysanthemol
KEGG compound C17611
Also called: (1R,3R)-Chrysanthemol

[Properties]
  Formula: C10H18O
  Exact mass: 154.1358
  Mol weight: 154.2493

[Pathways]
  alpha-Linolenic acid metabolism (map00592)
  Biosynthesis of secondary metabolites (map01110)

[Cross-references]
  CAS: 5617-92-5
  PubChem: 96023956
  ChEBI: 81217
  KNApSAcK: C00010466
  NIKKAJI: J13.716B
